CAMSAP2: innate immunity interactions
Curated in InnateDB. Organism: Homo sapiens.

CAMSAP2 interacts with ELAVL1 (physical association; CAMSAP2 rna). anti bait coimmunoprecipitation, epithelial cell, cervical cancer cell line, PMID 19322201